CSF2 (Homo sapiens): relations recorded in NCI Pathway Interaction Database
The pairs below are inferred automatically from reactions and complexes. Any citations are for those, not for the pair itself.

CSF2 catalyses a step that follows the step catalysed by EFNA1 [PMID 1652056, 7556092, 7982920, 8052307, 8643691, 9029085 and 34 more]; EPHA2 [PMID 1652056, 7556092, 7982920, 8052307, 8643691, 9029085 and 34 more]; ESR1 [PMID 1652056, 7556092, 7982920, 8052307, 8643691, 9029085 and 34 more]; GAB1 [PMID 1652056, 7556092, 7982920, 8052307, 8643691, 9029085 and 34 more]; GNB1 [PMID 1652056, 7556092, 7982920, 8052307, 8643691, 9029085 and 34 more]; GNG2 [PMID 1652056, 7556092, 7982920, 8052307, 8643691, 9029085 and 34 more]; GRAP2 [PMID 1652056, 7556092, 7982920, 8052307, 8643691, 9029085 and 34 more]; IL2 [PMID 1652056, 7556092, 7982920, 8052307, 8643691, 9029085 and 34 more]; IL2RA [PMID 1652056, 7556092, 7982920, 8052307, 8643691, 9029085 and 34 more]; IL2RB [PMID 1652056, 7556092, 7982920, 8052307, 8643691, 9029085 and 34 more]; IL2RG [PMID 1652056, 7556092, 7982920, 8052307, 8643691, 9029085 and 34 more]; JAK1 [PMID 1652056, 7556092, 7982920, 8052307, 8643691, 9029085 and 34 more]; JAK3 [PMID 1652056, 7556092, 7982920, 8052307, 8643691, 9029085 and 34 more]; LAT [PMID 1652056, 7556092, 7982920, 8052307, 8643691, 9029085 and 34 more]; LCK [PMID 1652056, 7556092, 7982920, 8052307, 8643691, 9029085 and 34 more]; LCP2 [PMID 1652056, 7556092, 7982920, 8052307, 8643691, 9029085 and 34 more]; NHERF1 [PMID 1652056, 7556092, 7982920, 8052307, 8643691, 9029085 and 34 more]; NHERF2 [PMID 1652056, 7556092, 7982920, 8052307, 8643691, 9029085 and 34 more]; PDGFB [PMID 1652056, 7556092, 7982920, 8052307, 8643691, 9029085 and 34 more]; PDGFRB [PMID 1652056, 7556092, 7982920, 8052307, 8643691, 9029085 and 34 more]; PELP1 [PMID 1652056, 7556092, 7982920, 8052307, 8643691, 9029085 and 34 more]; PIK3CB [PMID 1652056, 7556092, 7982920, 8052307, 8643691, 9029085 and 34 more]; PIK3CG [PMID 1652056, 7556092, 7982920, 8052307, 8643691, 9029085 and 34 more]; PIK3R6 [PMID 1652056, 7556092, 7982920, 8052307, 8643691, 9029085 and 34 more]; PTEN [PMID 1652056, 7556092, 7982920, 8052307, 8643691, 9029085 and 34 more].
CSF2 catalyses a step that follows the step catalysed by SRC [PMID 1652056, 7556092, 7982920, 8052307, 8643691, 9029085 and 34 more]; VAV1 [PMID 1652056, 7556092, 7982920, 8052307, 8643691, 9029085 and 34 more].